Kinetic measurements of one enzymatic reaction
Capsicum annuum: 9,9'-dicis-zeta-carotene desaturase (EC 1.3.5.6).
  - forward direction; rate law Michaelis-Menten; recombinant; pH 7.8, 28 °C; concentration(zeta-Carotene) 0 to 0.005 mg/ml, concentration(Decylplastoquinol) 1e-05 M, Km(zeta-Carotene) 8.4e-06 M, Vmax 1.847e-10 mol s^-1 g^-1

Reaction: zeta-Carotene + 2 Decylplastoquinone <-> Lycopene + 2 Decylplastoquinol (SABIO-RK)
MetaNetX Reaction: MNXR172200